Type: protein
Organism: Homo sapiens

Targets:
1. [this protein] up-regulates PGR (indirect). PMID 10449719
2. [this protein] up-regulates the activity of ASXL1 by binding. PMID 16606617
3. [this protein] up-regulates ESR1 by binding. PMID 9427757
4. [this protein] up-regulates STAT5A by binding. PMID 12954634
5. [this protein] up-regulates STAT5B by binding. PMID 12954634
6. [this protein] increases the expression of ALDOB by transcriptional regulation (indirect). PMID 16891307
7. [this protein] increases the expression of APOA5 by transcriptional regulation (indirect). PMID 16891307
8. [this protein] increases the expression of APOC3 by transcriptional regulation (indirect). PMID 16891307
9. [this protein] increases the expression of Aldolase (protein family) by transcriptional regulation (indirect). PMID 16891307
10. [this protein] increases the expression of CYP7A1 by transcriptional regulation (indirect). PMID 16891307
11. [this protein] increases the expression of OTC by transcriptional regulation (indirect). PMID 16891307
12. [this protein] increases the expression of PCK2 by transcriptional regulation (indirect). PMID 16891307
13. [this protein] increases the expression of RARA by transcriptional regulation (indirect). PMID 16606617

Regulator: NCOA1
Identifier: Q15788
Protein name: Nuclear receptor coactivator 1